Regulon: PAH1 regulon
Species: Saccharomyces cerevisiae S288C
Database: Gene Ontology annotations (SGD)
Regulator gene: S000004775, phosphatidate phosphatase PAH1

Targets (3):
- INO2 (S000002530), Ino2p: target of transcription cis-regulatory region binding, direct assay, PMID 15889145
- INO1 (S000003689), inositol-3-phosphate synthase INO1: target of transcription cis-regulatory region binding, direct assay, PMID 15889145
- OPI3 (S000003834), bifunctional phosphatidyl-N-methylethanolamine N-methyltransferase/phosphatidyl-N-dimethylethanolamine N-methyltransferase: target of transcription cis-regulatory region binding, direct assay, PMID 15889145
